Organism: Homo sapiens

Regulation collected from pathway and interaction resources:
- Binding partners, no direction known: ALAS1 [HuRI, InnateDB, IntAct; PMID 25416956, 32296183]; PEG10 [HINT, HuRI, IntAct; PMID 33961781, 25416956, 32296183]; UBQLN1 [HuRI, IntAct; PMID 25416956, 32296183]

Target: RTL8B
Identifier: Q17RB0
Protein name: Retrotransposon Gag-like protein 8B